Lipids SphingomyelinCeramideMetabolism in Plasmodium falciparum
Subsystem of Plata2010_P_falciparum_iTH366 (BioModels MODEL1007060000), a genome-scale metabolic model of Plasmodium falciparum. It holds 20 reactions and 20 genes.

reaction | equation | compartment | EC | gene rule | PMID
FACOAL100t2pp_ap: Long-chain-fatty-acid-CoA_ligase | ATP_C10H12N5O13P3 + CoA + Decanoate n C100 → AMP_C10H12N5O7P + Decanoyl CoA n C100CoA + Diphosphate_HO7P2 | apicoplast | 6.2.1.3 | (MAL13P1_485) or (PF07_0129) or (PF14_0751) or (PF14_0761) or (PFB0685c) or (PFB0695c) or (PFC0050c) or (PFD0085c) or (PFE1250w) or (PFF0945c) or (PFL1880w) or (PFL2570w) | -
FACOAL120t2pp_ap: Long-chain-fatty-acid-CoA_ligase | ATP_C10H12N5O13P3 + CoA + Dodecanoate n C120 → AMP_C10H12N5O7P + Dodecanoyl CoA n C120CoA + Diphosphate_HO7P2 | apicoplast | 6.2.1.3 | (MAL13P1_485) or (PF07_0129) or (PF14_0751) or (PF14_0761) or (PFB0685c) or (PFB0695c) or (PFC0050c) or (PFD0085c) or (PFE1250w) or (PFF0945c) or (PFL1880w) or (PFL2570w) | -
FACOAL140t2pp_ap: Long-chain-fatty-acid-CoA_ligase | ATP_C10H12N5O13P3 + CoA + tetradecanoate n C140 → AMP_C10H12N5O7P + Diphosphate_HO7P2 + Tetradecanoyl CoA n C140CoA | apicoplast | 6.2.1.3 | (MAL13P1_485) or (PF07_0129) or (PF14_0751) or (PF14_0761) or (PFB0685c) or (PFB0695c) or (PFC0050c) or (PFD0085c) or (PFE1250w) or (PFF0945c) or (PFL1880w) or (PFL2570w) | -
FACOAL141t2pp_ap: Long-chain-fatty-acid-CoA_ligase | ATP_C10H12N5O13P3 + CoA + tetradecenoate n C141 → AMP_C10H12N5O7P + Diphosphate_HO7P2 + Tetradecenoyl CoA n C141CoA | apicoplast | 6.2.1.3 | (MAL13P1_485) or (PF07_0129) or (PF14_0751) or (PF14_0761) or (PFB0685c) or (PFB0695c) or (PFC0050c) or (PFD0085c) or (PFE1250w) or (PFF0945c) or (PFL1880w) or (PFL2570w) | -
FACOAL160t2pp_ap: Long-chain-fatty-acid-CoA_ligase | ATP_C10H12N5O13P3 + CoA + Hexadecanoate n C160 → AMP_C10H12N5O7P + Palmitoyl CoA n C160CoA + Diphosphate_HO7P2 | apicoplast | 6.2.1.3 | (MAL13P1_485) or (PF07_0129) or (PF14_0751) or (PF14_0761) or (PFB0685c) or (PFB0695c) or (PFC0050c) or (PFD0085c) or (PFE1250w) or (PFF0945c) or (PFL1880w) or (PFL2570w) | -
FACOAL161t2pp_ap: Long-chain-fatty-acid-CoA_ligase | ATP_C10H12N5O13P3 + CoA + Hexadecenoate n C161 → AMP_C10H12N5O7P + Hexadecenoyl CoA n C161CoA + Diphosphate_HO7P2 | apicoplast | 6.2.1.3 | (MAL13P1_485) or (PF07_0129) or (PF14_0751) or (PF14_0761) or (PFB0685c) or (PFB0695c) or (PFC0050c) or (PFD0085c) or (PFE1250w) or (PFF0945c) or (PFL1880w) or (PFL2570w) | -
FACOAL180t2pp_ap: Long-chain-fatty-acid-CoA_ligase | ATP_C10H12N5O13P3 + CoA + octadecanoate n C180 → AMP_C10H12N5O7P + Diphosphate_HO7P2 + Stearoyl CoA n C180CoA | apicoplast | 6.2.1.3 | (MAL13P1_485) or (PF07_0129) or (PF14_0751) or (PF14_0761) or (PFB0685c) or (PFB0695c) or (PFC0050c) or (PFD0085c) or (PFE1250w) or (PFF0945c) or (PFL1880w) or (PFL2570w) | -
FACOAL181t2pp_ap: Long-chain-fatty-acid-CoA_ligase | ATP_C10H12N5O13P3 + CoA + octadecenoate n C181 → AMP_C10H12N5O7P + Octadecenoyl CoA n C181CoA + Diphosphate_HO7P2 | apicoplast | 6.2.1.3 | (MAL13P1_485) or (PF07_0129) or (PF14_0751) or (PF14_0761) or (PFB0685c) or (PFB0695c) or (PFC0050c) or (PFD0085c) or (PFE1250w) or (PFF0945c) or (PFL1880w) or (PFL2570w) | -
FACOAL60t2pp_ap: Long-chain-fatty-acid-CoA_ligase | ATP_C10H12N5O13P3 + CoA + Hexanoate n C60 → AMP_C10H12N5O7P + Hexanoyl CoA n C60CoA + Diphosphate_HO7P2 | apicoplast | 6.2.1.3 | (MAL13P1_485) or (PF07_0129) or (PF14_0751) or (PF14_0761) or (PFB0685c) or (PFB0695c) or (PFC0050c) or (PFD0085c) or (PFE1250w) or (PFF0945c) or (PFL1880w) or (PFL2570w) | -
FACOAL80t2pp_ap: Long-chain-fatty-acid-CoA_ligase | ATP_C10H12N5O13P3 + CoA + octanoate n C80 → AMP_C10H12N5O7P + Octanoyl CoA n C80CoA + Diphosphate_HO7P2 | apicoplast | 6.2.1.3 | (MAL13P1_485) or (PF07_0129) or (PF14_0751) or (PF14_0761) or (PFB0685c) or (PFB0695c) or (PFC0050c) or (PFD0085c) or (PFE1250w) or (PFF0945c) or (PFL1880w) or (PFL2570w) | -
2_7_8_3: ceramide_cholinephosphotransferase | CDPcholine_C14H25N4O11P2 + ceramide + H_H → CMP_C9H12N3O8P + sphingomyelin | cytosol | 2.7.8.3 | PFF1210w | -
SMPD3l: sphingomyelin_phosphodiesterase | H2O_H2O + sphingomyelin → Choline phosphate + ceramide + H_H | cytosol | 3.1.4.12 | PFL1870c | -
SMS: sphingomyelin_synthase | ceramide + Phosphatidylcholine_C4040H7844N100O800P100 → diacylglycerol + sphingomyelin | cytosol | 2.7.8.27 | PFF1215w | -
UGCG: ceramide_glucosyltransferase | ceramide + UDPglucose_C15H22N2O17P2 → glucocerebroside + H_H + UDP_C9H11N2O12P2 | cytosol | 2.4.1.80 | PF11_0427 | -
3DSPHR: 3-dehydrosphinganine_reductase | 3 Dehydrosphinganine + H_H + Nicotinamide adenine dinucleotide phosphate reduced → NADP+ + Sphinganine_C18H40NO2 | cytosol | 1.1.1.102 | PFD0465c | -
DSAT: sphingosine_N-acyltransferase | LipidCoa + Sphinganine_C18H40NO2 → CoA + dihydroceramide + H_H | cytosol | 2.3.1.24 | PFE0405c | -
DHCRD1 | dihydroceramide + NADP+ → ceramide + H_H + Nicotinamide adenine dinucleotide phosphate reduced | cytosol | - | - | -
GALUi: UTP-glucose-1-phosphate_uridylyltransferase | D Glucose 1 phosphate + H_H + UTP_C9H11N2O15P3 → Diphosphate_HO7P2 + UDPglucose_C15H22N2O17P2 | cytosol | 2.7.7.9 | MAL13P1_218 | -
SERPT: serine_C-palmitoyltransferase | H_H + Palmitoyl CoA n C160CoA + L Serine → 3 Dehydrosphinganine + CO2_CO2 + CoA | cytosol | 2.3.1.50 | PF14_0155 | -
DHCRD2 | dihydroceramide + FAD → ceramide + FADH2 | cytosol | - | - | -

Genes: MAL13P1_485, PF07_0129, PF14_0751, PF14_0761, PFB0685c, PFB0695c, PFC0050c, PFD0085c, PFE1250w, PFF0945c, PFL1880w, PFL2570w, PFF1210w, PFD0465c, PFE0405c, MAL13P1_218, PF14_0155, PFL1870c, PFF1215w, PF11_0427